Organism: Mus musculus
Source: PhosphoSitePlus regulatory sites

Modified sites with a known effect (4):
- S410 phosphorylation: SFQPKLRsPRRLNSS | function: phosphorylation | PMID 17980619
- S417 phosphorylation: SPRRLNSsPRTPISP | function: phosphorylation | PMID 17980619
- T420 phosphorylation: RLNSSPRtPISPLKF | function: phosphorylation | PMID 17980619
- S423 phosphorylation: SSPRTPIsPLKFSPF | function: phosphorylation | PMID 17980619

Protein: Rps6kb2 (ribosomal protein S6 kinase B2)
Protein type: EC 2.7.11.1; KINASE; Kinase, protein; Protein kinase, AGC; Protein kinase, Ser/Thr (non-receptor); Translation
UniProt: Q9Z1M4
